Thigmotaxis enabled by trpm7 Drer
GO-CAM causal activity model. Organism: Danio rerio.
Gene products: trpm7

Activities:
1. activity of trpm7 [mutant phenotype: PMID 38970357]
   is causally upstream of or within swimming behavior [mutant phenotype: PMID 38970357]

2. activity of trpm7 [mutant phenotype: PMID 38970357]
   is causally upstream of or within thigmotaxis [mutant phenotype: PMID 38970357]